# Cyanidin 3-O-beta-D-sambubioside
KEGG compound C20490

Properties
- Formula: C26H29O15
- Exact mass: 581.1506
- Mol weight: 581.50

Reactions
- Cyanidin 3-O-glucoside + UDP-D-xylose <=> Cyanidin 3-O-beta-D-sambubioside + UDP (R10291, EC 2.4.2.51)
- Cyanidin 3-O-beta-D-sambubioside + UDP-glucose <=> Cyanidin 5-O-beta-D-glucoside 3-O-beta-D-sambubioside + UDP (R10294, EC 2.4.1.295)

Pathways
- Anthocyanin biosynthesis (map00942)

Classification
- Lipids > PK  Polyketides > PK12 Flavonoids > PK1201 Anthocyanidins
- Dietary phytochemicals [br08012.html] > Flavonoids

Cross-references
- PubChem: 172232239
- LIPIDMAPS: LMPK12010114
